valine dehydrogenase (NADP+)
EC 1.4.1.8
Class: Oxidoreductases > Acting on the CH-NH2 group of donors > With NAD+ or NADP+ as acceptor
Systematic name: L-valine:NADP+ oxidoreductase (deaminating)
Also called: valine dehydrogenase (nicotinanide adenine dinucleotide phosphate); valine dehydrogenase (NADP)

[Reaction]
L-valine + H2O + NADP+ = 3-methyl-2-oxobutanoate + NH3 + NADPH + H+

[Reactions in KEGG]
alpha-Amino acid + H2O + NAD+ <=> 2-Oxo acid + Ammonia + NADH + H+ (R00145)
alpha-Amino acid + H2O + NADP+ <=> 2-Oxo acid + Ammonia + NADPH + H+ (R00146)
L-Valine + NADP+ + H2O <=> 3-Methyl-2-oxobutanoic acid + Ammonia + NADPH + H+ (R01212)

[Substrates]
L-valine; H2O; NADP+

[Products]
3-methyl-2-oxobutanoate; NH3; NADPH; H+

[History]
EC 1.4.1.8 created 1972

[References]
Kagan ZS et al. Biosynthesis of valine by reductive amination of its keto analogue in plants. Enzymologia 30:343-66 (1966) PMID:6005410
Kagan ZS et al. [Soluble valine dehydrogenase from roots of plant seedings] Biokhimiia 33:89-96 (1968) PMID:4385962
Kagan ZS et al. [Purification and properties of valine dehydrogenase] Biokhimiia 34:59-65 (1969) PMID:4389825
